MNXR179415: RXN-1444

Reaction: beta-D-glucose + indol-3-ylacetothiohydroxamate-O-sulfonate = (Z)-glucobrassicin
Not balanced or not checked.
Compounds:
- beta-D-glucose (MNXM1364060; chebi:15903), C6H12O6, charge 0, SMILES OC[C@H]1O[C@@H](O)[C@H](O)[C@@H](O)[C@@H]1O
- indol-3-ylacetothiohydroxamate-O-sulfonate (MNXM1372489; seedM:cpd24359), C10H8N2O4S2, charge -2, SMILES O=S(=O)([O-])O[N-]C(=S)CC1=CNC2=CC=CC=C12
- (Z)-glucobrassicin (MNXM1370102; chebi:187898), C16H19N2O9S2, charge -1, SMILES O=S(=O)([O-])O/N=C(/CC1=CNC2=CC=CC=C12)S[C@@H]1O[C@H](CO)[C@@H](O)[C@H](O)[C@H]1O

The same reaction in each source database:
- ModelSEED rxn30791 (RXN-1444; reac_665): Glucobrassicin = beta-D-Glucose + indol-3-ylacetothiohydroxamate-O-sulfonate
